# hsa-miR-6814-5p

Organism: Homo sapiens
Source: miRTarBase
Content: experimentally tested microRNA to target interactions; genes are those of the organism named

Weak evidence from HITS-CLIP, PMID 19536157 (13):
- EXO5 (exonuclease 5)
- RAB21 (RAB21, member RAS oncogene family)
- C1orf210 (chromosome 1 open reading frame 210)
- LMBRD2 (LMBR1 domain containing 2)
- GDF7 (growth differentiation factor 7)
- ZWILCH (zwilch kinetochore protein)
- CACNA2D1 (calcium voltage-gated channel auxiliary subunit alpha2delta 1)
- ZNF460 (zinc finger protein 460)
- XPNPEP3 (X-prolyl aminopeptidase 3)
- SOBP (sine oculis binding protein homolog)
- PAGR1 (PAXIP1 associated glutamate rich protein 1)
- CARHSP1 (calcium regulated heat stable protein 1)
- UBXN2A (UBX domain protein 2A)

Weak evidence from HITS-CLIP, PMID 23313552 (6):
GPN2, ISG20L2, MBD1, ORAI2, SRXN1, TEX261

Weak evidence from HITS-CLIP, PMID 23824327 (76):
AKIRIN1, ANKFY1, ARHGAP29, AS3MT, C10orf67, CAMK1D, CCS, CEP135, CORO2A, CSNK1E, CYB5A, CYCS, DNAAF10, DSTYK, DZIP1L, EPB41L4B, EPHB2, FAM234B, FBXO44, GJD3, GK5, GNG12, GRM6, GTF2H2, GTF2H2C,
ICA1L, IGF2BP1, INTU, JRKL, KCNK3, KLB, KLHL21, KLHL7, LAT2, LCTL, LEAP2, LMLN, LRRC27, MAPKAPK5, MARCHF6, MIPOL1, MIS18A, MPRIP, NKX2-1, NMNAT1, PARD6G, PDCD4, PDE3A, PGBD4, PLEKHM3,
PLPP3, PPP2R3A, PRPF38A, PURB, QPCTL, RAX, RBM3, RNF157, SH3GLB1, SIGLEC9, SLC1A5, SLC25A37, SLC35G1, SPIC, SPIN3, SRPX2, TASL, THAP1, TIAL1, TMEM92, TNS4, TRIM72, ULK2, USHBP1, WDR12,
ZNF551

Weak evidence from PAR-CLIP, PMID 20371350 (6):
- SLC16A1 (solute carrier family 16 member 1)
- TRPM3 (transient receptor potential cation channel subfamily M member 3)
- RBPJ (recombination signal binding protein for immunoglobulin kappa J region)
- LIMA1 (LIM domain and actin binding 1)
- TMCC1 (transmembrane and coiled-coil domain family 1)
- CRK (CRK proto-oncogene, adaptor protein)

Weak evidence from PAR-CLIP, PMID 21572407 (6):
- ASB16 (ankyrin repeat and SOCS box containing 16)
- DUSP3 (dual specificity phosphatase 3)
- GOSR1 (golgi SNAP receptor complex member 1)
- MTHFR (methylenetetrahydrofolate reductase)
- PPP2CB (protein phosphatase 2 catalytic subunit beta)
- SYDE2 (synapse defective Rho GTPase homolog 2)

Weak evidence from PAR-CLIP, PMID 22012620 (8):
ASAP3 TRAF3IP2 GOLGA3 OTULINL CCDC80 WDR97 SLC9A7 THBS2

Weak evidence from PAR-CLIP, PMID 22100165 (2):
KRT78 TGFA

Weak evidence from PAR-CLIP, PMID 22291592 (3):
- ABCB7 (ATP binding cassette subfamily B member 7)
- SLC46A1 (solute carrier family 46 member 1)
- XPR1 (xenotropic and polytropic retrovirus receptor 1)

Weak evidence from PAR-CLIP, PMID 23446348 (11):
- TCF23 (transcription factor 23)
- OAZ2 (ornithine decarboxylase antizyme 2)
- ACSL6 (acyl-CoA synthetase long chain family member 6)
- HNRNPA0 (heterogeneous nuclear ribonucleoprotein A0)
- AHI1 (Abelson helper integration site 1)
- POLR3G (RNA polymerase III subunit G)
- MAPK13 (mitogen-activated protein kinase 13)
- PPM1A (protein phosphatase, Mg2+/Mn2+ dependent 1A)
- CACYBP (calcyclin binding protein)
- SEPTIN14 (septin 14)
- BCAS4 (breast carcinoma amplified sequence 4)

Weak evidence from PAR-CLIP, PMID 23592263 (7):
IMPDH1P11, BTG2, KIF21B, BEND4, MAFK, PSMD3, PPM1F

Weak evidence from PAR-CLIP, PMID 23708386 (1):
- C2CD4B (C2 calcium dependent domain containing 4B)

Weak evidence from PAR-CLIP, PMID 26701625 (9):
COL1A1, FZR1, HDGF, KCNH2, KCTD20, MYH9, PYCR1, SMCR8, TFAP2A

Weak evidence from PAR-CLIP, PMID 27292025 (28):
STX3 GMEB1 MXRA8 SERINC3 SGO1 CFAP68 GJC1 TIPE1 TBC1D28 ETFDH TOR1AIP1 LINC01560 RABL3 DGAT2L6 MSRB2 CDC14B TLR10 SLC43A2 KIF3A ZFP14 BRMS1L MARVELD3 TPMT SPIB GPBP1
PROSER2 THAP6 ECHDC3
